# Gab1 (growth factor receptor bound protein 2-associated protein 1)

Organism: Mus musculus
Source: PhosphoSitePlus regulatory sites

Modified sites with a known effect (5):
- Y307 phosphorylation: MRHVSISyDIPPTPG | function: molecular association, regulation; enzymatic activity, induced | process: cell differentiation, altered; cell motility, induced; apoptosis, inhibited; signaling pathway regulation; cell growth, altered | protein binding: PLCG1 (induced) | note: FoxO1-GAB1-pAKT signaling | PMID 10734310; 33786575
- Y373 phosphorylation: ASDTDSSyCIPPPAG | function: molecular association, regulation | process: cell differentiation, altered; cell growth, altered | protein binding: PLCG1 (induced) | PMID 10734310
- Y407 phosphorylation: DASSQDCyDIPRTFP | function: molecular association, regulation | process: cell differentiation, altered; cell growth, altered | protein binding: PLCG1 (induced) | PMID 10734310
- S552 phosphorylation: ELQAPVRsPITRSFA | function: activity, induced; molecular association, regulation; intracellular localization; protein conformation | protein binding: GAB1 (disrupted) | PMID 19050043; 25460044; 28365441; 38448989
- Y628 phosphorylation: KGDKQVEyLDLDLDS | function: molecular association, regulation; enzymatic activity, induced | process: cell motility, induced; apoptosis, inhibited; signaling pathway regulation | protein binding: SHP-2 (induced) | note: FoxO1-GAB1-pAKT signaling | PMID 28365441; 33786575

Protein type: Adaptor/scaffold; Motility/polarity/chemotaxis
UniProt: Q9QYY0
